Stx1a (MGI:MGI:109355)
GO-CAM causal activity model. Organism: Mus musculus.

Annotated activities:
- Stx1a has SNARE binding [PMID 7553862]
- Stx1a has calcium channel inhibitor activity [PMID 10468580]
- Stx1a acts causally upstream of or within calcium-ion regulated exocytosis [PMID 10468580]
- Stx1a has protein binding [PMID 8774707]
- Stx1a has protein binding; input Napa; occurs in CNS neuron (sensu Vertebrata); occurs in hippocampus [PMID 21040848]
- Stx1a has protein binding; input Stxbp1 [PMID 7890599]
- Stx1a has protein binding; input Stxbp5 [PMID 12832401]
- Stx1a has protein binding; input Snap25; occurs in CNS neuron (sensu Vertebrata); occurs in hippocampus [PMID 21040848]
- Stx1a has protein binding; input Napb; occurs in CNS neuron (sensu Vertebrata); occurs in hippocampus [PMID 21040848]
- Stx1a has protein binding; input Vamp2; occurs in CNS neuron (sensu Vertebrata); occurs in hippocampus [PMID 21040848]
- Stx1a has protein binding; input Htt [PMID 17500595]
- Stx1a has protein binding; input Stxbp2 [PMID 7890599]
- Stx1a has protein binding; input Cacna1d [PMID 10468580]
Other statements:
- Stx1a (located in acrosomal vesicle (part of spermatid)) [PMID 16540102]
- Stx1a (located in membrane) [PMID 10712642]
- Stx1a (located in neuron projection (part of hippocampus; part of neuron)) [PMID 15935055]
- Stx1a (located in neuron projection) [PMID 12115694]
- Stx1a (located in nuclear membrane) [PMID 11092755]
- Stx1a (located in plasma membrane) [PMID 12145198]
- Stx1a (located in synaptic vesicle membrane) [PMID 12805290]
- Stx1a (part of synaptobrevin 2-SNAP-25-syntaxin-1a complex (located in CNS neuron (sensu Vertebrata) (part of hippocampus))) [PMID 21040848]
- Stx1a (part of synaptobrevin 2-SNAP-25-syntaxin-1a complex) [PMID 7553862]
- Stx1a (part of synaptobrevin 2-SNAP-25-syntaxin-1a-complexin I complex) [PMID 7553862]